ubiquitin carboxyl-terminal hydrolase 1
KEGG ortholog K11832
Symbol: USP1
EC: 3.4.19.12

## Pathways
* Fanconi anemia pathway (map03460)

## Functional classification
* KEGG Orthology (KO) > Brite Hierarchies > Protein families: metabolism > Peptidases and inhibitors
* KEGG Orthology (KO) > Brite Hierarchies > Protein families: genetic information processing > Ubiquitin system
* KEGG Orthology (KO) > Brite Hierarchies > Protein families: genetic information processing > DNA repair and recombination proteins
* Enzymes > 3. Hydrolases > 3.4  Acting on peptide bonds (peptidases) > 3.4.19  Omega peptidases > 3.4.19.12  ubiquitinyl hydrolase 1
* Peptidases and inhibitors > Cysteine peptidases > Family C19: ubiquitin-specific protease family
* Ubiquitin system > Deubiquitinating enzyme (DUB) > Ubiquitin-specific proteases (UBPs) > UBP/USP
* DNA repair and recombination proteins > Eukaryotic type > DSBR (double strand breaks repair) > FA (Fanconi anemia) pathway > Other FA pathway factors

## Genes in model organisms
* Homo sapiens (human): USP1
* Mus musculus (house mouse): Usp1
* Drosophila melanogaster (fruit fly): Usp1
* Rattus norvegicus (rat): Usp1
* Danio rerio (zebrafish): usp1

## Cross-references
* GO: 0004843

## References
* Nijman SM et al. The deubiquitinating enzyme USP1 regulates the Fanconi anemia pathway. Mol Cell 17:331-9 (2005) doi:10.1016/j.molcel.2005.01.008
* Murai J et al. The USP1/UAF1 Complex Promotes Double-Strand Break Repair through Homologous Recombination. Mol Cell Biol 31:2462-9 (2011) doi:10.1128/MCB.05058-11
